Fatty acid degradation (KEGG pathway; reactions matched in BKMS-react)

- 3-hydroxybutyryl-CoA epimerase (EC 5.1.2.3) [Escherichia coli K-12 fadB, fadJ; Arabidopsis thaliana AIM1, MFP2]: (S)-3-Hydroxybutanoyl-CoA = (R)-3-hydroxybutanoyl-CoA
   note: natural substrates
   ids: KEGG R03276; MetaCyc 5.1.2.3-RXN; BRENDA BR180
- alcohol dehydrogenase (EC 1.1.1.1) [Homo sapiens ADH1A, ADH1B, ADH1C, ADH6, ADH7, ADH5; Mus musculus Adh1, Adh7, Adh5; Saccharomyces cerevisiae S288C ADH1, ADH2, ADH3, ADH4, ADH5, SFA1; Escherichia coli K-12 yiaY, adhE, adhP, eutG, frmA; Arabidopsis thaliana ADH1, At1g22430, At1g22440, At1g32780, At1g64710, At4g22110, At5g24760, At5g42250, ADH2]; L-threonine 3-dehydrogenase (EC 1.1.1.103) [Mus musculus Tdh; Escherichia coli K-12 yiaY, tdh; Bacillus subtilis subsp. subtilis str. 168 tdh]; D-arabinitol 4-dehydrogenase (EC 1.1.1.11); L-iditol 2-dehydrogenase (EC 1.1.1.14) [Homo sapiens SORD; Mus musculus Sord; Bacillus subtilis subsp. subtilis str. 168 gutB]; mannitol-1-phosphate 5-dehydrogenase (EC 1.1.1.17) [Escherichia coli K-12 mtlD; Bacillus subtilis subsp. subtilis str. 168 mtlD]; carbonyl reductase (NADPH) (EC 1.1.1.184) [Homo sapiens CBR1, CBR3, DHRS4; Mus musculus Cbr1, Cbr2, Cbr3, Dhrs4]; long-chain-alcohol dehydrogenase (EC 1.1.1.192); alcohol dehydrogenase (NADP+) (EC 1.1.1.2) [Homo sapiens AKR1A1, AKR7A3; Mus musculus Akr1a1; Saccharomyces cerevisiae S288C ADH6, ADH7, YPR1; Escherichia coli K-12 ahr, dkgA, dkgB, gpr, yahK, yeaE, yqhD]; 1,3-propanediol dehydrogenase (EC 1.1.1.202); aldose reductase (EC 1.1.1.21) [Homo sapiens AKR1B1; Mus musculus Akr1b7, Akr1b8, Akr1b1; Saccharomyces cerevisiae S288C GRE3]; methanol dehydrogenase (EC 1.1.1.244); cyclohexanol dehydrogenase (EC 1.1.1.245); 3-methylbutanal reductase (EC 1.1.1.265) [Saccharomyces cerevisiae S288C GRE2]; S-(hydroxymethyl)glutathione dehydrogenase (EC 1.1.1.284) [Homo sapiens ADH5; Mus musculus Adh5; Saccharomyces cerevisiae S288C SFA1; Escherichia coli K-12 frmA; Arabidopsis thaliana ADH2]; S-(hydroxymethyl)mycothiol dehydrogenase (EC 1.1.1.306); (R,R)-butanediol dehydrogenase (EC 1.1.1.4) [Homo sapiens SORD; Saccharomyces cerevisiae S288C BDH1; Bacillus subtilis subsp. subtilis str. 168 bdhA]; D-xylose reductase (NADPH) (EC 1.1.1.431) [Saccharomyces cerevisiae S288C GRE3]; glycerol dehydrogenase (EC 1.1.1.6) [Escherichia coli K-12 gldA]; alcohol dehydrogenase [NAD(P)+] (EC 1.1.1.71) [Homo sapiens CBR1; Mus musculus Cbr1]; octanol dehydrogenase (EC 1.1.1.73); lactaldehyde reductase (EC 1.1.1.77) [Escherichia coli K-12 fucO]; methylglyoxal reductase (NADH) (EC 1.1.1.78) [Saccharomyces cerevisiae S288C ADH1]; isopropanol dehydrogenase (NADP+) (EC 1.1.1.80); (R)-specific secondary alcohol dehydrogenase (NADH) (EC 1.1.1.B4): a primary alcohol + NAD+ = an aldehyde + NADH + H+
   note: general reaction   NADP+ (ec 1.1.1.71, see R00625); NADP+ (ec 1.1.1.71, see R00746); natural substrates
   ids: KEGG R00623,R00754,R07326; MetaCyc ALCOHOL-DEHYDROG-GENERIC-RXN,ALCOHOL-DEHYDROG-RXN,ALCOHOL-DEHYDROGENASE-NADP+-RXN_WOP; SABIO-RK 597; BRENDA BR29164,BS139564,BS405084
- alcohol dehydrogenase (EC 1.1.1.1) [Homo sapiens ADH1A, ADH1B, ADH1C, ADH6, ADH7, ADH5; Mus musculus Adh1, Adh7, Adh5; Saccharomyces cerevisiae S288C ADH1, ADH2, ADH3, ADH4, ADH5, SFA1; Escherichia coli K-12 yiaY, adhE, adhP, eutG, frmA; Arabidopsis thaliana ADH1, At1g22430, At1g22440, At1g32780, At1g64710, At4g22110, At5g24760, At5g42250, ADH2]; hexadecanol dehydrogenase (EC 1.1.1.164); long-chain-alcohol dehydrogenase (EC 1.1.1.192): hexadecanol + NAD+ = hexadecanal + NADH + H+
   note: natural substrates
   ids: KEGG R02462; MetaCyc HEXADECANOL-DEHYDROGENASE-RXN; BRENDA BR29227
- acetyl-CoA C-myristoyltransferase (EC 2.3.1.155) [Homo sapiens SCP2, ACAA1; Mus musculus Scp2, Acaa1a, Acaa1b]; acetyl-CoA C-acyltransferase (EC 2.3.1.16) [Homo sapiens HADHB, SCP2, ACAA1, ACAA2; Mus musculus Hadhb, Scp2, Acaa1a, Acaa1b, Acaa2; Saccharomyces cerevisiae S288C POT1; Escherichia coli K-12 fadA, fadI; Arabidopsis thaliana KAT1, PED1, KAT5; Bacillus subtilis subsp. subtilis str. 168 fadA]: myristoyl-CoA + acetyl-CoA = CoA + 3-oxopalmitoyl-CoA
   note: natural substrates
   ids: KEGG R03991; MetaCyc 2.3.1.155-RXN,RXN-16560; SABIO-RK 3726; BRENDA BR29472
- sorbose dehydrogenase (EC 1.1.99.12); alkan-1-ol dehydrogenase (acceptor) (EC 1.1.99.20); alcohol dehydrogenase (nicotinoprotein) (EC 1.1.99.36): primary alcohol + acceptor = aldehyde + reduced acceptor
   note: general reaction; natural substrates, generic
   ids: KEGG R00639; MetaCyc ALKAN-1-OL-DEHYDROGENASE-ACCEPTOR-RXN,RXN-21246; BRENDA BR36750,BR49366
- aldehyde dehydrogenase (NAD+) (EC 1.2.1.3) [Homo sapiens ALDH1A1, ALDH1B1, ALDH3A2, ALDH3B2, ALDH7A1, ALDH9A1, ALDH2; Mus musculus Aldh1a1, Aldh1a7, Aldh1b1, Aldh3a2, Aldh3b2, Aldh3b3, Aldh7a1, Aldh9a1, Aldh2; Saccharomyces cerevisiae S288C ALD2, ALD3, HFD1; Arabidopsis thaliana ALDH22A1, ALDH2B4, ALDH2B7, ALDH2C4, ALDH3F1, ALDH3H1, ALDH3I1, ALDH7B4; Bacillus subtilis subsp. subtilis str. 168 ywdH, aldX, dhaS, aldY]; 4-trimethylammoniobutyraldehyde dehydrogenase (EC 1.2.1.47) [Homo sapiens ALDH9A1; Mus musculus Aldh9a1; Arabidopsis thaliana ALDH10A8, ALDH10A9]; long-chain-aldehyde dehydrogenase (EC 1.2.1.48) [Homo sapiens ALDH3B1, ALDH3B2; Mus musculus Aldh3b1, Aldh3b2]; aldehyde dehydrogenase [NAD(P)+] (EC 1.2.1.5) [Homo sapiens ALDH3A1, ALDH3B1; Mus musculus Aldh3a1, Aldh3b1; Saccharomyces cerevisiae S288C ALD4]: a long-chain aldehyde + NAD+ + H2O = a long-chain carboxylate + NADH + H+
   note: natural substrates
   ids: KEGG R01704,R02039; MetaCyc LONG-CHAIN-ALDEHYDE-DEHYDROGENASE-RXN,RXN-16655; SABIO-RK 1816; BRENDA BR36783
- rubredoxin-NAD+ reductase (EC 1.18.1.1); rubredoxin-NAD(P)+ reductase (EC 1.18.1.4): 2 reduced rubredoxin + NADP+ = 2 oxidized rubredoxin + NADPH + H+
   note: natural substrates
   ids: KEGG R02002; MetaCyc RUBREDOXIN--NADP+-REDUCTASE-RXN; SABIO-RK 2040; BRENDA BR40365
- rubredoxin-NAD+ reductase (EC 1.18.1.1); ferredoxin-NAD+ reductase (EC 1.18.1.3) [Escherichia coli K-12 hcaD]; rubredoxin-NAD(P)+ reductase (EC 1.18.1.4): 2 reduced rubredoxin + NAD+ = 2 oxidized rubredoxin + NADH + H+
   note: natural substrates
   ids: KEGG R02000; MetaCyc RUBREDOXIN--NAD+-REDUCTASE-RXN,RUBREDOXIN--NADP+-REDUCTASE-RXN_WOP; SABIO-RK 2039; BRENDA BR40365_WOP
- alkane 1-monooxygenase (EC 1.14.15.3): Fatty acid + Oxygen + 2 Reduced rubredoxin + 2 H+ <=> omega-Hydroxy fatty acid + 2 Oxidized rubredoxin + H2O
   note: Oxidized rubredoxin is re-reduced by NAD(P)H (see R02000, R02002); natural substrates
   ids: KEGG R01347
- alkane 1-monooxygenase (EC 1.14.15.3): Alkane + 2 Reduced rubredoxin + Oxygen + 2 H+ <=> 2 Oxidized rubredoxin + Primary alcohol + H2O
   note: general reaction (see R02879)   Oxidized rubredoxin is re-reduced by NAD(P)H (see R02000, R02002); natural substrates
   ids: KEGG R02281
- carnitine O-octanoyltransferase (EC 2.3.1.137) [Homo sapiens CRAT, CROT; Mus musculus Crat, Crot]; carnitine O-palmitoyltransferase (EC 2.3.1.21) [Homo sapiens CPT1A, CPT1B, CPT2; Mus musculus Cpt1a, Cpt1b, Cpt2]; carnitine O-acetyltransferase (EC 2.3.1.7) [Homo sapiens CRAT; Mus musculus Crat; Saccharomyces cerevisiae S288C YAT1, CAT2, YAT2]: palmitoyl-CoA + L-carnitine = CoA + L-palmitoylcarnitine
   note: natural substrates
   ids: KEGG R01923; MetaCyc CARNITINE-O-PALMITOYLTRANSFERASE-RXN; SABIO-RK 1977; BRENDA BR44020,BS435704
- acyl-CoA oxidase (EC 1.3.3.6) [Homo sapiens ACOX1, ACOX2, ACOX3; Mus musculus Acox1, Acox2, Acox3; Saccharomyces cerevisiae S288C POX1; Arabidopsis thaliana ACX1.2, ACX3.2, ACX1, ACX2, ACX3, ACX4, At3g06690]; medium-chain acyl-CoA dehydrogenase (EC 1.3.8.7) [Homo sapiens ACAD9, ACADL, ACADM; Mus musculus Acad9, Acadl, Acadm; Escherichia coli K-12 fadE]; long-chain acyl-CoA dehydrogenase (EC 1.3.8.8) [Homo sapiens ACAD9, ACADL, ACADVL, ACAD11; Mus musculus Acad9, Acadl, Acadvl, Acad11; Escherichia coli K-12 fadE]; very-long-chain acyl-CoA dehydrogenase (EC 1.3.8.9) [Homo sapiens ACADVL; Mus musculus Acadvl];  (EC 1.3.99): Palmitoyl-CoA + FAD <=> trans-Hexadec-2-enoyl-CoA + FADH2
   note: natural substrates
   ids: KEGG R01279; SABIO-RK 1495
- long-chain-3-hydroxyacyl-CoA dehydrogenase (EC 1.1.1.211) [Homo sapiens HADHA; Mus musculus Hadha]; 3-hydroxyacyl-CoA dehydrogenase (EC 1.1.1.35) [Homo sapiens EHHADH, HSD17B10, HADH; Mus musculus Ehhadh, Hsd17b10, Hadh; Escherichia coli K-12 fadB, fadJ; Arabidopsis thaliana AIM1, MFP2; Bacillus subtilis subsp. subtilis str. 168 fadN]: a long-chain (S)-3-hydroxyacyl-CoA + NAD+ = a long-chain 3-oxoacyl-CoA + NADH + H+
   note: natural substrates
   ids: KEGG R04737; MetaCyc 1.1.1.211-RXN,RXN-14271; SABIO-RK 4393; BRENDA BR50824
- 3-hydroxypropionyl-CoA dehydratase (EC 4.2.1.116); short-chain-enoyl-CoA hydratase (EC 4.2.1.150); enoyl-CoA hydratase (EC 4.2.1.17) [Homo sapiens HADHA, ECHS1, EHHADH; Mus musculus Hadha, Echs1, Ehhadh; Escherichia coli K-12 fadB, fadJ, paaF; Arabidopsis thaliana AIM1, ECHIA, At4g16800, MFP2; Bacillus subtilis subsp. subtilis str. 168 fadB]; medium-chain acyl-CoA dehydrogenase (EC 1.3.8.7) [Homo sapiens ACAD9, ACADL, ACADM; Mus musculus Acad9, Acadl, Acadm; Escherichia coli K-12 fadE]: a short-chain (3S)-3-hydroxyacyl-CoA = a short-chain trans-2-enoyl-CoA + H2O
   note: natural substrates
   ids: KEGG R03026; MetaCyc RXN-11667,RXN-15014; SABIO-RK 2876; BRENDA BR51003
- 4-coumarate-CoA ligase (EC 6.2.1.12) [Arabidopsis thaliana 4CL1, 4CL2, 4CL3, 4CL4, 4CLL1, 4CLL2, 4CLL3, 4CLL6, 4CLL8]; long-chain-fatty-acid-CoA ligase (EC 6.2.1.3) [Homo sapiens ACSBG1, ACSBG2, ACSL1, ACSL3, ACSL4, ACSL5, ACSL6, SLC27A1, SLC27A2, SLC27A3, SLC27A4, SLC27A5; Mus musculus Acsbg1, Acsbg2, Acsl1, Acsl3, Acsl4, Acsl5, Acsl6, Slc27a1, Slc27a2, Slc27a3, Slc27a4, Slc27a5; Saccharomyces cerevisiae S288C FAA1, FAA2, FAA3, FAA4; Escherichia coli K-12 fadD; Arabidopsis thaliana LACS1, LACS2, LACS3, LACS4, LACS5, LACS6, LACS7, LACS8, LACS9; Bacillus subtilis subsp. subtilis str. 168 lcfA, lcfB]; phenylacetate-CoA ligase (EC 6.2.1.30) [Escherichia coli K-12 paaK]; OPC-8:CoA ligase (EC 6.2.1.B3); firefly luciferase (EC 1.13.12.7): ATP + a long-chain fatty acid + CoA = AMP + diphosphate + a long-chain fatty acyl-CoA
   note: general reaction; natural substrates
   ids: KEGG R00390,R01280; MetaCyc RXN-16380,RXN-7904,RXN-9623; SABIO-RK 10953,1496; BRENDA BR82,BS287
- long-chain-fatty-acid-[acyl-carrier-protein] ligase (EC 6.2.1.20) [Escherichia coli K-12 aas; Arabidopsis thaliana AAE15]: ATP + a long-chain fatty acid + an [acyl-carrier protein] = AMP + diphosphate + a long-chain acyl-[acyl-carrier protein]
   note: natural substrates, generic, protein
   ids: KEGG R01406; BRENDA BR72
- glutarate-CoA ligase (EC 6.2.1.6): ATP + glutarate + CoA = ADP + phosphate + glutaryl-CoA
   note: natural substrates
   ids: KEGG R02402; MetaCyc GLUTARATE--COA-LIGASE-RXN; BRENDA BR89
- 3-hydroxybutyryl-CoA dehydrogenase (EC 1.1.1.157) [Bacillus subtilis subsp. subtilis str. 168 mmgB]; 3-hydroxy-2-methylbutyryl-CoA dehydrogenase (EC 1.1.1.178) [Homo sapiens HSD17B10; Mus musculus Hsd17b10]; 3-hydroxyacyl-CoA dehydrogenase (EC 1.1.1.35) [Homo sapiens EHHADH, HSD17B10, HADH; Mus musculus Ehhadh, Hsd17b10, Hadh; Escherichia coli K-12 fadB, fadJ; Arabidopsis thaliana AIM1, MFP2; Bacillus subtilis subsp. subtilis str. 168 fadN]; acetoacetyl-CoA reductase (EC 1.1.1.36): (S)-3-hydroxybutyryl-CoA + NAD+ = acetoacetyl-CoA + NADH
   note: natural substrates
   ids: KEGG R01975; MetaCyc RXN-11662; SABIO-RK 2018; BRENDA BS188053
- long-chain-3-hydroxyacyl-CoA dehydrogenase (EC 1.1.1.211) [Homo sapiens HADHA; Mus musculus Hadha]; 3-hydroxyacyl-CoA dehydrogenase (EC 1.1.1.35) [Homo sapiens EHHADH, HSD17B10, HADH; Mus musculus Ehhadh, Hsd17b10, Hadh; Escherichia coli K-12 fadB, fadJ; Arabidopsis thaliana AIM1, MFP2; Bacillus subtilis subsp. subtilis str. 168 fadN]: 3-ketooctanoyl-CoA + NADH = (S)-3-hydroxyoctanoyl-CoA + NAD+
   note: natural substrates
   ids: KEGG R04745; MetaCyc RXN-20679; SABIO-RK 4401; BRENDA BS188060
- long-chain-3-hydroxyacyl-CoA dehydrogenase (EC 1.1.1.211) [Homo sapiens HADHA; Mus musculus Hadha]; 3-hydroxyacyl-CoA dehydrogenase (EC 1.1.1.35) [Homo sapiens EHHADH, HSD17B10, HADH; Mus musculus Ehhadh, Hsd17b10, Hadh; Escherichia coli K-12 fadB, fadJ; Arabidopsis thaliana AIM1, MFP2; Bacillus subtilis subsp. subtilis str. 168 fadN]: (S)-3-hydroxyhexanoyl-CoA + NAD+ = 3-oxohexanoyl-CoA + NADH + H+
   note: natural substrates
   ids: KEGG R04748; MetaCyc RXN-12570; SABIO-RK 4404; BRENDA BS188067
- long-chain-3-hydroxyacyl-CoA dehydrogenase (EC 1.1.1.211) [Homo sapiens HADHA; Mus musculus Hadha]; 3-hydroxyacyl-CoA dehydrogenase (EC 1.1.1.35) [Homo sapiens EHHADH, HSD17B10, HADH; Mus musculus Ehhadh, Hsd17b10, Hadh; Escherichia coli K-12 fadB, fadJ; Arabidopsis thaliana AIM1, MFP2; Bacillus subtilis subsp. subtilis str. 168 fadN]: (S)-3-hydroxydecanoyl-CoA + NAD+ = 3-ketodecanoyl-CoA + NADH
   note: natural substrates
   ids: KEGG R04743; MetaCyc RXN-12490; SABIO-RK 4399; BRENDA BS188068
- acetyl-CoA C-myristoyltransferase (EC 2.3.1.155) [Homo sapiens SCP2, ACAA1; Mus musculus Scp2, Acaa1a, Acaa1b]; acetyl-CoA C-acyltransferase (EC 2.3.1.16) [Homo sapiens HADHB, SCP2, ACAA1, ACAA2; Mus musculus Hadhb, Scp2, Acaa1a, Acaa1b, Acaa2; Saccharomyces cerevisiae S288C POT1; Escherichia coli K-12 fadA, fadI; Arabidopsis thaliana KAT1, PED1, KAT5; Bacillus subtilis subsp. subtilis str. 168 fadA]: 3-oxooctanoyl-CoA + CoA = acetyl-CoA + hexanoyl-CoA
   note: natural substrates
   ids: KEGG R04747; MetaCyc RXN-14277; SABIO-RK 4403; BRENDA BS189545
- acetyl-CoA C-myristoyltransferase (EC 2.3.1.155) [Homo sapiens SCP2, ACAA1; Mus musculus Scp2, Acaa1a, Acaa1b]; acetyl-CoA C-acyltransferase (EC 2.3.1.16) [Homo sapiens HADHB, SCP2, ACAA1, ACAA2; Mus musculus Hadhb, Scp2, Acaa1a, Acaa1b, Acaa2; Saccharomyces cerevisiae S288C POT1; Escherichia coli K-12 fadA, fadI; Arabidopsis thaliana KAT1, PED1, KAT5; Bacillus subtilis subsp. subtilis str. 168 fadA]: 3-oxodecanoyl-CoA + CoA = acetyl-CoA + octanoyl-CoA
   note: natural substrates
   ids: KEGG R03778; MetaCyc RXN-13617; SABIO-RK 3537; BRENDA BS189546
- short-chain-enoyl-CoA hydratase (EC 4.2.1.150); enoyl-CoA hydratase (EC 4.2.1.17) [Homo sapiens HADHA, ECHS1, EHHADH; Mus musculus Hadha, Echs1, Ehhadh; Escherichia coli K-12 fadB, fadJ, paaF; Arabidopsis thaliana AIM1, ECHIA, At4g16800, MFP2; Bacillus subtilis subsp. subtilis str. 168 fadB]; medium-chain-enoyl-CoA hydratase (EC 4.2.1.74): trans-2-hexenoyl-CoA + H2O = (3S)-3-hydroxyhexanoyl-CoA
   note: natural substrates
   ids: KEGG R04749; MetaCyc RXN-12567; SABIO-RK 4405; BRENDA BS2101
- enoyl-CoA hydratase (EC 4.2.1.17) [Homo sapiens HADHA, ECHS1, EHHADH; Mus musculus Hadha, Echs1, Ehhadh; Escherichia coli K-12 fadB, fadJ, paaF; Arabidopsis thaliana AIM1, ECHIA, At4g16800, MFP2; Bacillus subtilis subsp. subtilis str. 168 fadB]; medium-chain-enoyl-CoA hydratase (EC 4.2.1.74): trans-2-octenoyl-CoA + H2O = (3S)-3-hydroxyoctanoyl-CoA
   note: Acts in the reverse direction. With cis-compounds, yields (3R)-3-hydroxyacyl-CoA. cf. EC 4.2.1.74 long-chain-enoyl-CoA hydratase.; natural substrates
   ids: KEGG R04746; MetaCyc RXN-20678; SABIO-RK 4402; BRENDA BS2102
- enoyl-CoA hydratase (EC 4.2.1.17) [Homo sapiens HADHA, ECHS1, EHHADH; Mus musculus Hadha, Echs1, Ehhadh; Escherichia coli K-12 fadB, fadJ, paaF; Arabidopsis thaliana AIM1, ECHIA, At4g16800, MFP2; Bacillus subtilis subsp. subtilis str. 168 fadB]; medium-chain-enoyl-CoA hydratase (EC 4.2.1.74): trans-2-decenoyl-CoA + H2O = (3S)-3-hydroxydecanoyl-CoA
   note: Acts in the reverse direction. With cis-compounds, yields (3R)-3-hydroxyacyl-CoA. cf. EC 4.2.1.74 long-chain-enoyl-CoA hydratase.; natural substrates
   ids: KEGG R04744; MetaCyc RXN-13616; SABIO-RK 4400; BRENDA BS2103
- enoyl-CoA hydratase (EC 4.2.1.17) [Homo sapiens HADHA, ECHS1, EHHADH; Mus musculus Hadha, Echs1, Ehhadh; Escherichia coli K-12 fadB, fadJ, paaF; Arabidopsis thaliana AIM1, ECHIA, At4g16800, MFP2; Bacillus subtilis subsp. subtilis str. 168 fadB]; medium-chain-enoyl-CoA hydratase (EC 4.2.1.74): trans-2-dodecenoyl-CoA + H2O = (3S)-3-hydroxydodecanoyl-CoA
   note: natural substrates
   ids: KEGG R04170; MetaCyc RXN-20675; SABIO-RK 3890; BRENDA BS2104
- enoyl-CoA hydratase (EC 4.2.1.17) [Homo sapiens HADHA, ECHS1, EHHADH; Mus musculus Hadha, Echs1, Ehhadh; Escherichia coli K-12 fadB, fadJ, paaF; Arabidopsis thaliana AIM1, ECHIA, At4g16800, MFP2; Bacillus subtilis subsp. subtilis str. 168 fadB]; medium-chain-enoyl-CoA hydratase (EC 4.2.1.74): trans-2-tetradecenoyl-CoA + H2O = (3S)-3-hydroxytetradecanoyl-CoA
   note: natural substrates
   ids: KEGG R04740; MetaCyc RXN-14273; SABIO-RK 4396; BRENDA BS2105
- enoyl-CoA hydratase (EC 4.2.1.17) [Homo sapiens HADHA, ECHS1, EHHADH; Mus musculus Hadha, Echs1, Ehhadh; Escherichia coli K-12 fadB, fadJ, paaF; Arabidopsis thaliana AIM1, ECHIA, At4g16800, MFP2; Bacillus subtilis subsp. subtilis str. 168 fadB]; medium-chain-enoyl-CoA hydratase (EC 4.2.1.74): trans-2-hexadecenoyl-CoA + H2O = (3S)-hydroxyhexadecanoyl-CoA
   note: natural substrates
   ids: KEGG R04738; MetaCyc LONG-CHAIN-ENOYL-COA-HYDRATASE-RXN,RXN-14272; SABIO-RK 4394; BRENDA BS406780
- acyl-CoA oxidase (EC 1.3.3.6) [Homo sapiens ACOX1, ACOX2, ACOX3; Mus musculus Acox1, Acox2, Acox3; Saccharomyces cerevisiae S288C POX1; Arabidopsis thaliana ACX1.2, ACX3.2, ACX1, ACX2, ACX3, ACX4, At3g06690]; short-chain acyl-CoA dehydrogenase (EC 1.3.8.1) [Homo sapiens ACADS, ACADSB, IVD; Mus musculus Acads, Acadsb, Ivd]; isovaleryl-CoA dehydrogenase (EC 1.3.8.4) [Homo sapiens IVD; Mus musculus Ivd; Arabidopsis thaliana IVD]; medium-chain acyl-CoA dehydrogenase (EC 1.3.8.7) [Homo sapiens ACAD9, ACADL, ACADM; Mus musculus Acad9, Acadl, Acadm; Escherichia coli K-12 fadE];  (EC 1.3.99): butanoyl-CoA + FAD = but-2-enoyl-CoA + FADH2
   note: natural substrates
   ids: KEGG R01175; SABIO-RK 1412; BRENDA BS414397
- ultra-long-chain fatty acid omega-hydroxylase (EC 1.14.14.177) [Homo sapiens CYP4F22]; long-chain fatty acid omega-monooxygenase (EC 1.14.14.80) [Homo sapiens CYP2U1, CYP4A11, CYP4A22, CYP4F11, CYP4V2; Mus musculus Cyp2u1, Cyp4a10, Cyp4v2; Arabidopsis thaliana CYP704B1, CYP86A1]: stearic acid + [reduced NADPH-hemoprotein reductase] + O2 = 18-hydroxystearic acid + [oxidized NADPH-hemoprotein reductase] + H2O
   note: natural substrates, generic, protein
   ids: KEGG R01348; BRENDA BS442561
- no enzyme assigned; long-chain-3-hydroxyacyl-CoA dehydrogenase (EC 1.1.1.211) [Homo sapiens HADHA; Mus musculus Hadha]; 3-hydroxyacyl-CoA dehydrogenase (EC 1.1.1.35) [Homo sapiens EHHADH, HSD17B10, HADH; Mus musculus Ehhadh, Hsd17b10, Hadh; Escherichia coli K-12 fadB, fadJ; Arabidopsis thaliana AIM1, MFP2; Bacillus subtilis subsp. subtilis str. 168 fadN]: (S)-3-Hydroxytetradecanoyl-CoA + NAD+ <=> 3-Oxotetradecanoyl-CoA + NADH
   note: natural substrates
   ids: KEGG R04739; MetaCyc RXN-12507; SABIO-RK 4395
- acetyl-CoA C-acyltransferase (EC 2.3.1.16) [Homo sapiens HADHB, SCP2, ACAA1, ACAA2; Mus musculus Hadhb, Scp2, Acaa1a, Acaa1b, Acaa2; Saccharomyces cerevisiae S288C POT1; Escherichia coli K-12 fadA, fadI; Arabidopsis thaliana KAT1, PED1, KAT5; Bacillus subtilis subsp. subtilis str. 168 fadA]: Lauroyl-CoA + Acetyl-CoA <=> CoA + 3-Oxotetradecanoyl-CoA
   note: natural substrates
   ids: KEGG R03858; MetaCyc RXN-14268
- acyl-CoA oxidase (EC 1.3.3.6) [Homo sapiens ACOX1, ACOX2, ACOX3; Mus musculus Acox1, Acox2, Acox3; Saccharomyces cerevisiae S288C POX1; Arabidopsis thaliana ACX1.2, ACX3.2, ACX1, ACX2, ACX3, ACX4, At3g06690]; medium-chain acyl-CoA dehydrogenase (EC 1.3.8.7) [Homo sapiens ACAD9, ACADL, ACADM; Mus musculus Acad9, Acadl, Acadm; Escherichia coli K-12 fadE]; long-chain acyl-CoA dehydrogenase (EC 1.3.8.8) [Homo sapiens ACAD9, ACADL, ACADVL, ACAD11; Mus musculus Acad9, Acadl, Acadvl, Acad11; Escherichia coli K-12 fadE];  (EC 1.3.99): Lauroyl-CoA + FAD <=> 2-trans-Dodecenoyl-CoA + FADH2
   note: natural substrates
   ids: KEGG R03857; SABIO-RK 3607
- long-chain-3-hydroxyacyl-CoA dehydrogenase (EC 1.1.1.211) [Homo sapiens HADHA; Mus musculus Hadha]; 3-hydroxyacyl-CoA dehydrogenase (EC 1.1.1.35) [Homo sapiens EHHADH, HSD17B10, HADH; Mus musculus Ehhadh, Hsd17b10, Hadh; Escherichia coli K-12 fadB, fadJ; Arabidopsis thaliana AIM1, MFP2; Bacillus subtilis subsp. subtilis str. 168 fadN]: (S)-3-Hydroxydodecanoyl-CoA + NAD+ <=> 3-Oxododecanoyl-CoA + NADH + H+
   note: natural substrates
   ids: KEGG R04741; MetaCyc RXN-20676
- acyl-CoA oxidase (EC 1.3.3.6) [Homo sapiens ACOX1, ACOX2, ACOX3; Mus musculus Acox1, Acox2, Acox3; Saccharomyces cerevisiae S288C POX1; Arabidopsis thaliana ACX1.2, ACX3.2, ACX1, ACX2, ACX3, ACX4, At3g06690]; medium-chain acyl-CoA dehydrogenase (EC 1.3.8.7) [Homo sapiens ACAD9, ACADL, ACADM; Mus musculus Acad9, Acadl, Acadm; Escherichia coli K-12 fadE]; long-chain acyl-CoA dehydrogenase (EC 1.3.8.8) [Homo sapiens ACAD9, ACADL, ACADVL, ACAD11; Mus musculus Acad9, Acadl, Acadvl, Acad11; Escherichia coli K-12 fadE]; very-long-chain acyl-CoA dehydrogenase (EC 1.3.8.9) [Homo sapiens ACADVL; Mus musculus Acadvl];  (EC 1.3.99): Tetradecanoyl-CoA + FAD <=> trans-Tetradec-2-enoyl-CoA + FADH2
   note: natural substrates
   ids: KEGG R03990; SABIO-RK 3725
- unspecific monooxygenase (EC 1.14.14.1) [Homo sapiens CYP1A1, CYP1A2, CYP1B1, CYP26C1, CYP2A7, CYP2A13, CYP2C8, CYP2C9, CYP2C18, CYP2C19, CYP2D7, CYP2E1; Mus musculus Cyp1a1, Cyp1a2, Cyp1b1, Cyp2c37, Cyp2c38, Cyp2c39, Cyp2c54, Cyp2c55, Cyp26c1, Cyp2a4, Cyp2a5, Cyp2a12; Arabidopsis thaliana CYP86A2, CYP86A4, CYP86A7, CYP86A8; Bacillus subtilis subsp. subtilis str. 168 cypB, cypD]: [Reduced NADPH---hemoprotein reductase] + Fatty acid + Oxygen <=> alpha-Hydroxy fatty acid + [Oxidized NADPH---hemoprotein reductase] + H2O
   note: natural substrates, generic, protein
   ids: KEGG R04121
- DELTA3-DELTA2-enoyl-CoA isomerase (EC 5.3.3.8) [Homo sapiens ECHS1, EHHADH, ECI1, ECI2; Mus musculus Echs1, Ehhadh, Eci1, Eci2, Eci3; Saccharomyces cerevisiae S288C ECI1; Escherichia coli K-12 fadB; Arabidopsis thaliana AIM1, ECI1, ECI2, ECI3, MFP2]: cis,cis-3,6-Dodecadienoyl-CoA <=> trans,cis-Lauro-2,6-dienoyl-CoA
   note: natural substrates
   ids: KEGG R04756
- aldehyde dehydrogenase (NAD+) (EC 1.2.1.3) [Homo sapiens ALDH1A1, ALDH1B1, ALDH3A2, ALDH3B2, ALDH7A1, ALDH9A1, ALDH2; Mus musculus Aldh1a1, Aldh1a7, Aldh1b1, Aldh3a2, Aldh3b2, Aldh3b3, Aldh7a1, Aldh9a1, Aldh2; Saccharomyces cerevisiae S288C ALD2, ALD3, HFD1; Arabidopsis thaliana ALDH22A1, ALDH2B4, ALDH2B7, ALDH2C4, ALDH3F1, ALDH3H1, ALDH3I1, ALDH7B4; Bacillus subtilis subsp. subtilis str. 168 ywdH, aldX, dhaS, aldY]; aldehyde dehydrogenase [NAD(P)+] (EC 1.2.1.5) [Homo sapiens ALDH3A1, ALDH3B1; Mus musculus Aldh3a1, Aldh3b1; Saccharomyces cerevisiae S288C ALD4]: Aldehyde + NAD+ + H2O <=> Fatty acid + NADH + H+
   note: general reaction; natural substrates
   ids: KEGG R00631
- glutaryl-CoA dehydrogenase (ETF) (EC 1.3.8.6) [Homo sapiens GCDH; Mus musculus Gcdh]: glutaryl-CoA + FAD = crotonoyl-CoA + CO2 + FADH2
   note: natural substrates
   ids: KEGG R02487; SABIO-RK 2417; BRENDA BS413390
- acetyl-CoA C-myristoyltransferase (EC 2.3.1.155) [Homo sapiens SCP2, ACAA1; Mus musculus Scp2, Acaa1a, Acaa1b]; acetyl-CoA C-acyltransferase (EC 2.3.1.16) [Homo sapiens HADHB, SCP2, ACAA1, ACAA2; Mus musculus Hadhb, Scp2, Acaa1a, Acaa1b, Acaa2; Saccharomyces cerevisiae S288C POT1; Escherichia coli K-12 fadA, fadI; Arabidopsis thaliana KAT1, PED1, KAT5; Bacillus subtilis subsp. subtilis str. 168 fadA]; acetyl-CoA C-acetyltransferase (EC 2.3.1.9) [Homo sapiens ACAT2, ACAA1, ACAT1, ACAA2; Mus musculus Acat2, Acaa1a, Acaa1b, Acat1, Acaa2; Saccharomyces cerevisiae S288C ERG10; Escherichia coli K-12 atoB, yqeF; Arabidopsis thaliana ACCT1, ACCT2; Bacillus subtilis subsp. subtilis str. 168 mmgA]: 3-oxohexanoyl-CoA + CoA = acetyl-CoA + butyryl-CoA
   note: natural substrates
   ids: KEGG R01177; MetaCyc RXN-12565; SABIO-RK 1414; BRENDA BS189544
- acetyl-CoA C-myristoyltransferase (EC 2.3.1.155) [Homo sapiens SCP2, ACAA1; Mus musculus Scp2, Acaa1a, Acaa1b]; acetyl-CoA C-acyltransferase (EC 2.3.1.16) [Homo sapiens HADHB, SCP2, ACAA1, ACAA2; Mus musculus Hadhb, Scp2, Acaa1a, Acaa1b, Acaa2; Saccharomyces cerevisiae S288C POT1; Escherichia coli K-12 fadA, fadI; Arabidopsis thaliana KAT1, PED1, KAT5; Bacillus subtilis subsp. subtilis str. 168 fadA]; [acyl-carrier-protein] S-acetyltransferase (EC 2.3.1.38) [Homo sapiens FASN; Mus musculus Fasn; Saccharomyces cerevisiae S288C FAS1]; acetyl-CoA C-acetyltransferase (EC 2.3.1.9) [Homo sapiens ACAT2, ACAA1, ACAT1, ACAA2; Mus musculus Acat2, Acaa1a, Acaa1b, Acat1, Acaa2; Saccharomyces cerevisiae S288C ERG10; Escherichia coli K-12 atoB, yqeF; Arabidopsis thaliana ACCT1, ACCT2; Bacillus subtilis subsp. subtilis str. 168 mmgA]; hydroxymethylglutaryl-CoA reductase (NADPH) (EC 1.1.1.34) [Homo sapiens HMGCR; Mus musculus Hmgcr; Saccharomyces cerevisiae S288C HMG1, HMG2; Arabidopsis thaliana HMG1, HMG2]: 2 acetyl-CoA = CoA + acetoacetyl-CoA
   note: natural substrates
   ids: KEGG R00238; MetaCyc ACETYL-COA-ACETYLTRANSFER-RXN; SABIO-RK 531; BRENDA BR44092
- acyl-CoA oxidase (EC 1.3.3.6) [Homo sapiens ACOX1, ACOX2, ACOX3; Mus musculus Acox1, Acox2, Acox3; Saccharomyces cerevisiae S288C POX1; Arabidopsis thaliana ACX1.2, ACX3.2, ACX1, ACX2, ACX3, ACX4, At3g06690]; short-chain acyl-CoA dehydrogenase (EC 1.3.8.1) [Homo sapiens ACADS, ACADSB, IVD; Mus musculus Acads, Acadsb, Ivd]; isovaleryl-CoA dehydrogenase (EC 1.3.8.4) [Homo sapiens IVD; Mus musculus Ivd; Arabidopsis thaliana IVD]; short-chain 2-methylacyl-CoA dehydrogenase (EC 1.3.8.5) [Homo sapiens ACAD8, ACADSB; Mus musculus Acad8, Acadsb]; medium-chain acyl-CoA dehydrogenase (EC 1.3.8.7) [Homo sapiens ACAD9, ACADL, ACADM; Mus musculus Acad9, Acadl, Acadm; Escherichia coli K-12 fadE]; long-chain acyl-CoA dehydrogenase (EC 1.3.8.8) [Homo sapiens ACAD9, ACADL, ACADVL, ACAD11; Mus musculus Acad9, Acadl, Acadvl, Acad11; Escherichia coli K-12 fadE];  (EC 1.3.99): hexanoyl-CoA + FAD = hex-2-enoyl-CoA + FADH2
   note: natural substrates
   ids: KEGG R04751; SABIO-RK 4407; BRENDA BS414702
- acyl-CoA oxidase (EC 1.3.3.6) [Homo sapiens ACOX1, ACOX2, ACOX3; Mus musculus Acox1, Acox2, Acox3; Saccharomyces cerevisiae S288C POX1; Arabidopsis thaliana ACX1.2, ACX3.2, ACX1, ACX2, ACX3, ACX4, At3g06690]; medium-chain acyl-CoA dehydrogenase (EC 1.3.8.7) [Homo sapiens ACAD9, ACADL, ACADM; Mus musculus Acad9, Acadl, Acadm; Escherichia coli K-12 fadE]; long-chain acyl-CoA dehydrogenase (EC 1.3.8.8) [Homo sapiens ACAD9, ACADL, ACADVL, ACAD11; Mus musculus Acad9, Acadl, Acadvl, Acad11; Escherichia coli K-12 fadE];  (EC 1.3.99): Octanoyl-CoA + FAD <=> trans-Oct-2-enoyl-CoA + FADH2
   note: natural substrates
   ids: KEGG R03777; SABIO-RK 3536
- acetyl-CoA C-myristoyltransferase (EC 2.3.1.155) [Homo sapiens SCP2, ACAA1; Mus musculus Scp2, Acaa1a, Acaa1b]; acetyl-CoA C-acyltransferase (EC 2.3.1.16) [Homo sapiens HADHB, SCP2, ACAA1, ACAA2; Mus musculus Hadhb, Scp2, Acaa1a, Acaa1b, Acaa2; Saccharomyces cerevisiae S288C POT1; Escherichia coli K-12 fadA, fadI; Arabidopsis thaliana KAT1, PED1, KAT5; Bacillus subtilis subsp. subtilis str. 168 fadA]: 3-oxododecanoyl-CoA + CoA = acetyl-CoA + decanoyl-CoA
   note: natural substrates
   ids: KEGG R04742; MetaCyc RXN-14274; SABIO-RK 4398; BRENDA BS189547
- acyl-CoA oxidase (EC 1.3.3.6) [Homo sapiens ACOX1, ACOX2, ACOX3; Mus musculus Acox1, Acox2, Acox3; Saccharomyces cerevisiae S288C POX1; Arabidopsis thaliana ACX1.2, ACX3.2, ACX1, ACX2, ACX3, ACX4, At3g06690]; medium-chain acyl-CoA dehydrogenase (EC 1.3.8.7) [Homo sapiens ACAD9, ACADL, ACADM; Mus musculus Acad9, Acadl, Acadm; Escherichia coli K-12 fadE]; long-chain acyl-CoA dehydrogenase (EC 1.3.8.8) [Homo sapiens ACAD9, ACADL, ACADVL, ACAD11; Mus musculus Acad9, Acadl, Acadvl, Acad11; Escherichia coli K-12 fadE];  (EC 1.3.99): Decanoyl-CoA + FAD <=> trans-Dec-2-enoyl-CoA + FADH2
   note: natural substrates
   ids: KEGG R04754; SABIO-RK 4410
Gene names in square brackets are Swiss-Prot proteins with that EC number.